dUDP + H2O = dUMP + phosphate + H(+)
Rhea reaction RHEA:64972

Participants:
- dUDP [dUDP(3−)]: CHEBI:60471; formula C9H11N2O11P2, charge -3; SMILES O=c1ccn([C@H]2C[C@H](O)[C@@H](COP(=O)([O-])OP(=O)([O-])[O-])O2)c(=O)[nH]1
- H2O [water]: CHEBI:15377; formula H2O, charge 0; SMILES O
- dUMP [dUMP(2−)]: CHEBI:246422; formula C9H11N2O8P, charge -2; SMILES O=c1ccn([C@H]2C[C@H](O)[C@@H](COP(=O)([O-])[O-])O2)c(=O)[nH]1
- phosphate [hydrogenphosphate]: CHEBI:43474; formula HO4P, charge -2; SMILES O=P([O-])([O-])O
- H(+) [hydron]: CHEBI:15378; formula H, charge 1; SMILES [H+]
Reaction SMILES (left to right): O=C1C=CN([C@H]2C[C@H](O)[C@@H](COP(=O)([O-])OP(=O)([O-])[O-])O2)C(=O)N1.[H]O[H]>>O=C1C=CN([C@H]2C[C@H](O)[C@@H](COP(=O)([O-])[O-])O2)C(=O)N1.O=P([O-])([O-])O.[H+]
Status: approved, chemically balanced.
Cross-references: MetaCyc RXN-14220
Comment: RHEA:64972 part of RHEA:64964
Specific form of: a 2'-deoxyribonucleoside 5'-diphosphate + H2O = a 2'-deoxyribonucleoside 5'-phosphate + phosphate + H(+) (RHEA:64920)

Literature: PMID:15576788
